Drug: Lactitol (NF/INN)
KEGG drug D08266
Also called: Importal (TN); Pizensy (TN)

[Properties]
  Formula: C12H24O11
  Exact mass: 344.1319
  Mol weight: 344.31

[Efficacy]
  Antihyperammonemic, Laxative, Pharmaceutic aid (sweetening)

[Classification]
  Anatomical Therapeutic Chemical (ATC) classification > A ALIMENTARY TRACT AND METABOLISM > A06 DRUGS FOR CONSTIPATION > A06A DRUGS FOR CONSTIPATION > A06AD Osmotically acting laxatives > A06AD12 Lactitol
  USP drug classification > Gastrointestinal Agents > Anti-constipation Agents > Lactitol
  New drug approvals in the USA [br08319.html] > New molecular entities and new therapeutic biological products

[Comment]
  Treatment of chronic idiopathic constipation (CIC).
  ATC code: A06AD12
  Chemical structure group: DG00074
  Product (DG00074): D02039<JP>

[Cross-references]
  CAS: 585-86-4
  PubChem: 96024953
  LigandBox: D08266
  NIKKAJI: J60.876I
